MNXR188143: GMP-5'-nucleotidase

Reaction: GMP (MNXM1101285) + H2O (WATER) = guanosine (MNXM1103400) + phosphate (MNXM9)
Mass and charge balanced.
EC numbers: 3.1.3.-; 3.1.3.2 (acid phosphatase); 3.1.3.5 (5'-nucleotidase)

The same reaction in each source database:
- BiGG GMP5N (GMP-5'-nucleotidase): Guanosine + H+ + Phosphate = GMP C10H12N5O8P + H2O H2O
- BiGG NTD9 (5'-nucleotidase (GMP)): Guanosine + Phosphate = GMP C10H12N5O8P + H2O H2O
- BiGG NTD9e (5'-nucleotidase (GMP), extracellular): Guanosine + Phosphate = GMP C10H12N5O8P + H2O H2O
- BiGG NTD9l (5'-nucleotidase (GMP), lysosome): Guanosine + Phosphate = GMP C10H12N5O8P + H2O H2O
- BiGG NTD9pp (5'-nucleotidase (GMP)): Guanosine + Phosphate = GMP C10H12N5O8P + H2O H2O
- KEGG R01227 (guanosine 5'-monophosphate phosphohydrolase): GMP + H2O <=> Guanosine + Orthophosphate
- MetaCyc RXN-7609: GMP + H2O => guanosine + phosphate
- Rhea 27714: GMP + H2O = guanosine + phosphate
- SABIO-RK 186: H2O + GMP = Phosphate + Guanosine
- ModelSEED rxn00913 (Guanosine 5'-monophosphate phosphohydrolase; 5'-AMP nucleotidase; 5'-AMPase; 5'-adenylic phosphatase; 5'-mononucleotidase; 5'-nucleotidase; 5'-nucleotidase (GMP); 5'-ribonucleotide phosphohydrolase; AMP phosphatase; AMP phosphohydrolase; AMPase; GMP 5'-nucleotidase; IMP 5'-nucleotidase; R01227; UMPase; adenosine 5'-phosphatase; adenosine monophosphatase; dgmp nucleotidase; snake venom 5'-nucleotidase; thimidine monophosphate nucleotidase; uridine 5'-nucleotidase): H2O + GMP = Phosphate + Guanosine
- ModelSEED rxn18973 (adenosine 5'-phosphatase; 5'-AMP nucleotidase; 5'-AMPase; 5'-adenylic phosphatase; 5'-mononucleotidase; 5'-nucleotidase; 5'-nucleotidase (GMP); 5'-ribonucleotide phosphohydrolase; 5-NUCLEOTID-RXN.p.metaexp.GMP_GUANOSINE; AMP phosphatase; AMP phosphohydrolase; AMPase; GMP 5'-nucleotidase; Guanosine 5'-monophosphate phosphohydrolase; IMP 5'-nucleotidase; UMPase; adenosine monophosphatase; dgmp nucleotidase; snake venom 5'-nucleotidase; thimidine monophosphate nucleotidase; uridine 5'-nucleotidase): H2O + GMP = Phosphate + Guanosine
- ModelSEED rxn30908 (RXN-7609; 5'-AMP nucleotidase; 5'-AMPase; 5'-adenylic phosphatase; 5'-mononucleotidase; 5'-nucleotidase; 5'-nucleotidase (GMP); 5'-ribonucleotide phosphohydrolase; AMP phosphatase; AMP phosphohydrolase; AMPase; GMP 5'-nucleotidase; Guanosine 5'-monophosphate phosphohydrolase; IMP 5'-nucleotidase; UMPase; adenosine 5'-phosphatase; adenosine monophosphatase; dgmp nucleotidase; reac_941; snake venom 5'-nucleotidase; thimidine monophosphate nucleotidase; uridine 5'-nucleotidase): H2O + GMP = Phosphate + Guanosine
- VMH NTD9: Water + GMP => hydrogenphosphate + Guanosine
- VMH NTD9e: Water + GMP => hydrogenphosphate + Guanosine
- VMH NTD9l: Water + GMP => hydrogenphosphate + Guanosine
